mmu-miR-760-3p
Mus musculus, miRTarBase

Content: experimentally tested microRNA to target interactions; genes are those of the organism named

Repressed targets with strong evidence (1):
- Atxn1 (ataxin 1): Western blotting, qRT-PCR (site UUAUCAGACUAAAACCAGAGCCGGCC); PMID 32763910

Weak evidence from HITS-CLIP, PMID 19536157 (1):
Ephb3

Weak evidence from HITS-CLIP, PMID 21258322 (4):
Ecd, Fbxl16, Uqcc4, Zfp553

Weak evidence from HITS-CLIP, PMID 23142080 (4):
Asxl2, Cspg4, Gabpa, Pax2

Weak evidence from HITS-CLIP, PMID 23597149 (3):
- Axl (AXL receptor tyrosine kinase)
- Dmrta1 (doublesex and mab-3 related transcription factor like family A1)
- Zdhhc3 (zinc finger, DHHC domain containing 3)

Weak evidence from HITS-CLIP, PMID 25083871 (1):
- Erap1 (endoplasmic reticulum aminopeptidase 1)
